A biosynthetic gene cluster
Organism: Pseudomonas koreensis (NCBI taxon 198620)
Biosynthetic class: PKS
Locus: MPLD01000001.1, positions 701809-716497
Annotation: completeness unknown, quality questionable.

Genes, in cluster order
- BOW65_02900 (OOH83069.1): acyl carrier protein. predicted role: biosynthetic, additional; domain order PKS_PP
- BOW65_02905 (OOH83070.1): 3-oxoacyl-ACP synthase. predicted role: biosynthetic, additional; domain order PKS_KS(Iterative-KS)
- BOW65_02910 (OOH83071.1): beta-ketoacyl synthase
- BOW65_02915 (OOH83072.1): 3-oxoacyl-ACP synthase. predicted role: biosynthetic, additional; domain order PKS_KS(Iterative-KS)
- BOW65_02920 (OOH83073.1): beta-ketoacyl synthase. predicted role: biosynthetic, additional; domains ketoacyl-synt
- BOW65_02925 (OOH83074.1): pyridoxalphosphate dependent aminotransferase. predicted role: biosynthetic, additional; domain order Aminotran_3
- BOW65_02930 (OOH83075.1): 3-oxoacyl-ACP reductase. predicted role: biosynthetic, additional; domain order PKS_KR
- BOW65_02935 (OOH83076.1): short-chain dehydrogenase. predicted role: biosynthetic, additional; domain order PKS_KR
- BOW65_02940 (OOH83077.1): hypothetical protein
- BOW65_02945 (OOH83078.1): outer membrane lipoprotein-sorting protein
- BOW65_02950 (OOH83654.1): transporter. predicted role: biosynthetic, additional

References: PMID 30877115

This cluster makes koreenceine A, koreenceine B, koreenceine C, koreenceine D (MIBiG BGC0001987).

Compounds
- koreenceine A
- koreenceine B
- koreenceine C
- koreenceine D